Curated chemical-gene interactions, Comparative Toxicogenomics Database
Organism: organism not stated

The compound results in increased activity of protein:
- TRPA1 (PMID 18930858)
- TRPM8 (PMID 20538177)
- TRPV3 (PMID 19135721)

The compound results in decreased activity of protein:
- CYP2A13, CYP2A6 (PMID 22486895)

The compound results in decreased susceptibility to protein alternative form:
- TAC1 (PMID 9504389)

Interactions in context:
- the compound inhibits the reaction [CYP2A13 protein results in increased hydroxylation of coumarin] (PMID 22486895)
- the compound inhibits the reaction [CYP2A6 protein results in increased hydroxylation of coumarin] (PMID 22486895)
- the compound inhibits the reaction [cinnamaldehyde results in increased activity of TRPA1 protein] (PMID 17237762)
- the compound inhibits the reaction [mustard oil results in increased activity of TRPA1 protein] (PMID 17237762)
- the compound inhibits the reaction [N-biotinylaminoethyl methanethiosulfonate results in increased activity of TRPA1 protein] (PMID 17237762)
- the compound binds to and results in increased activity of TRPM8 protein (PMID 16617338, 18060696, 18930858)

Compound: Menthol (MeSH D008610)
